Organism: Mus musculus
Source: CORUM
Cell line: brain
Purification: coimmunoprecipitation; two hybrid
Reference: PMID 16221676

Subunits (3):
- Gng2 (guanine nucleotide binding protein (G protein), gamma 2): Guanine nucleotide-binding protein G
- Gnb1 (guanine nucleotide binding protein (G protein), beta 1): Guanine nucleotide-binding protein G
- Hdac5 (histone deacetylase 5): Histone deacetylase 5

Complex: G protein complex (Hdac5, Gnb1, Gng2)
The class II HDAC5 binds to GNB1/GNG2 via itsC-terminal domain. The transcriptional co-repressionactivity is then inhibited.
Functions: negative regulation of transcription, DNA-templated; G-protein coupled receptor signaling pathway
